Curated chemical-gene interactions, Comparative Toxicogenomics Database
Organism: Cavia porcellus

Effects on cell and tissue processes:
- the compound results in increased negative regulation of colon smooth muscle contraction, in Colon (PMID 7556392)
- Metergoline inhibits the reaction [the compound results in increased negative regulation of colon smooth muscle contraction], in Colon (PMID 7556392)

Compound: 5-Methoxytryptamine (MeSH D008735)
